Ginsenoside Rg3 Attenuates TNF-Alpha-Induced Damage in Chondrocytes through Regulating SIRT1-Mediated Anti-Apoptotic and Anti-Inflammatory Mechanisms
Ginsenoside Rg3 Attenuates TNF-α-Induced Damage in Chondrocytes through Regulating SIRT1-Mediated Anti-Apoptotic and Anti-Inflammatory Mechanisms. Ching-Hou Ma, et al. Antioxidants (Basel). 2021 Dec;10(12):1972. PMC8750552, F7

Proposed mechanisms of Rg3 in TNF-α-caused chondrocytes dysfunction. Rg3 activates SIRT1/PGC-1α/SIRT3 pathway, thereby inhibiting the TNF-α-elicited acetylation of CypD. Rg3 improves mitochondrial biogenesis, downregulates ROS, and apoptosis. Rg3 diminished the oxidative stress-associated p38 MAPK/NFκBp65 axis through upregulation of SIRT1/PGC-1α/SIRT3 signaling, leading to amelioration of IL-8 and MMP-9 secretion in chondrocytes with TNF-α stimulation.

Automatic matches of the figure's words to Homo sapiens gene names (unchecked): BAX, BCL2, SIRT3, SIRT1
